microRNA: hsa-miR-942-5p
Species: Homo sapiens
Database: DIANA-TarBase

Experimentally supported targets (29):
- ABHD17C (abhydrolase domain containing 17C, depalmitoylase)
- AGFG1 (ArfGAP with FG repeats 1)
- AP1M1 (adaptor related protein complex 1 subunit mu 1)
- ARID5B (AT-rich interaction domain 5B)
- CIC (capicua transcriptional repressor)
- CSNK2A3 (casein kinase 2 alpha 3)
- DRG1 (developmentally regulated GTP binding protein 1)
- EZH1 (enhancer of zeste 1 polycomb repressive complex 2 subunit)
- GBE1 (1,4-alpha-glucan branching enzyme 1)
- GTPBP2 (GTP binding protein 2)
- GTPBP4 (GTP binding protein 4)
- IFT52 (intraflagellar transport 52)
- LAPTM5 (lysosomal protein transmembrane 5)
- MYCBP2 (MYC binding protein 2)
- NASP (nuclear autoantigenic sperm protein)
- NR1D2 (nuclear receptor subfamily 1 group D member 2)
- NUFIP2 (nuclear FMR1 interacting protein 2)
- RAD51AP1 (RAD51 associated protein 1)
- RBAK (RB associated KRAB zinc finger)
- RYR2 (ryanodine receptor 2)
- SOX9 (SRY-box transcription factor 9)
- SPTY2D1 (SPT2 chromatin protein domain containing 1)
- SRSF7 (serine and arginine rich splicing factor 7)
- TJP2 (tight junction protein 2)
- TRAF7 (TNF receptor associated factor 7)
- TULP4 (TUB like protein 4)
- UFD1 (ubiquitin recognition factor in ER associated degradation 1)
- UHRF2 (ubiquitin like with PHD and ring finger domains 2)
- ZBTB20 (zinc finger and BTB domain containing 20)
